OptFlux repository model iCA1273: Nucleotide Salvage Pathway
Organism: an organism that the file does not name
130 reactions and 66 genes.

reaction | equation | compartment | EC | gene rule | PMID
23PDE2pp: 2 3 cyclic nucleotide phosphodiesterase UMP periplasm | 2' 3' Cyclic UMP + H2O => 3' UMP + H+ | periplasm | 3.1.4.16 | ECW_m4577 | -
3NTD2pp: 3 nucleotidase UMP periplasm | 3' UMP + H2O => Phosphate + Uridine | periplasm | 3.1.3.6 | ECW_m4577 | -
23PDE4pp: 2 3 cyclic nucleotide phosphodiesterase CMP periplasm | 2' 3' Cyclic CMP + H2O => 3' cmp + H+ | periplasm | 3.1.4.16 | ECW_m4577 | -
3NTD4pp: 3 nucleotidase CMP periplasm | 3' cmp + H2O => Cytidine + Phosphate | periplasm | 3.1.3.6 | ECW_m4577 | -
23PDE7pp: 2 3 cyclic nucleotide phosphodiesterase AMP periplasm | 2' 3' Cyclic AMP + H2O => 3' AMP + H+ | periplasm | 3.1.4.16 | ECW_m4577 | -
3NTD7pp: 3 nucleotidase AMP periplasm | 3' AMP + H2O => Adenosine + Phosphate | periplasm | 3.1.3.6 | ECW_m4577 | -
23PDE9pp: 2 3 cyclic nucleotide phosphodiesterase GMP periplasm | 2' 3' Cyclic GMP + H2O => 3' GMP + H+ | periplasm | 3.1.4.16 | ECW_m4577 | -
3NTD9pp: 3 nucleotidase GMP periplasm | 3' GMP + H2O => Guanosine + Phosphate | periplasm | 3.1.3.6 | ECW_m4577 | -
ADK1: adenylate kinase | AMP + ATP <=> 2 ADP | cytosol | 2.7.4.3 | ECW_m0546 | -
ADK3: adentylate kinase GTP | AMP + GTP <=> ADP + GDP | cytosol | 2.7.4.10, 2.7.4.4 | ECW_m0546 | -
ADNCYC: adenylate cyclase | ATP => cAMP + Diphosphate | cytosol | 4.6.1.1 | ECW_m4107 | -
PDE1: 3 5 cyclic nucleotide phosphodiesterase | cAMP + H2O => AMP + H+ | cytosol | 3.1.4.17, 3.1.4.53 | ECW_m1617 | -
ADPRDP: ADPribose diphosphatase | ADPribose + H2O => AMP + 2 H+ + alpha D Ribose 5 phosphate | cytosol | 3.6.1.13 | ECW_m3652 | -
AMPN: AMP nucleosidase | AMP + H2O => Adenine + alpha D Ribose 5 phosphate | cytosol | 3.2.2.4 | ECW_m2154 | -
ADD: adenine deaminase | Adenine + H2O + H+ => Hypoxanthine + Ammonium | cytosol | 3.5.4.2 | ECW_m3963 | -
HXAND: hypoxanthine dehydrogenase | H2O + Hypoxanthine + NAD+ => H+ + Nicotinamide adenine dinucleotide reduced + Xanthine | cytosol | 1.17.1.4 | ECW_m3119 and ECW_m3120 and ECW_m3121 | -
XAND: xanthine dehydrogenase | H2O + NAD+ + Xanthine => H+ + Nicotinamide adenine dinucleotide reduced + Urate | cytosol | 1.17.1.4 | ECW_m3119 and ECW_m3120 and ECW_m3121 | -
XPPT: xanthine phosphoribosyltransferase | 5 Phospho alpha D ribose 1 diphosphate + Xanthine => Diphosphate + Xanthosine 5' phosphate | cytosol | 2.4.2.22, 2.4.2.8 | ECW_m0352 | -
NTD10: 5 nucleotidase XMP | H2O + Xanthosine 5' phosphate => Phosphate + Xanthosine | cytosol | 3.1.3.5 | ECW_m2950 | -
XTSNH: Xanthosine hydrolase | H2O + Xanthosine => D Ribose + Xanthine | cytosol | 3.2.2.1 | ECW_m0029 | -
HXPRT: hypoxanthine phosphoribosyltransferase Hypoxanthine | Hypoxanthine + 5 Phospho alpha D ribose 1 diphosphate => IMP + Diphosphate | cytosol | 2.4.2.8 | ECW_m0352 or ECW_m0122 | -
NTD11: 5 nucleotidase IMP | H2O + IMP => Inosine + Phosphate | cytosol | 3.1.3.5, 3.1.3.99 | ECW_m2950 | -
INSH: Inosine hydrolase | H2O + Inosine => Hypoxanthine + D Ribose | cytosol | 3.2.2.1, 3.2.2.2, 3.2.2.8 | ECW_m0029 | -
PUNP5: purine nucleoside phosphorylase Inosine | Inosine + Phosphate <=> Hypoxanthine + alpha D Ribose 1 phosphate | cytosol | 2.4.2.1, 2.4.2.15 | ECW_m4746 | -
PUNP6: purine nucleoside phosphorylase Deoxyinosine | Deoxyinosine + Phosphate <=> 2 Deoxy D ribose 1 phosphate + Hypoxanthine | cytosol | 2.4.2.1, 2.4.2.4 | ECW_m4746 | -
DURIPP: deoxyuridine phosphorylase | Deoxyuridine + Phosphate <=> 2 Deoxy D ribose 1 phosphate + Uracil | cytosol | 2.4.2.1, 2.4.2.2, 2.4.2.3 | ECW_m4744 or ECW_m4746 | -
PUNP2: purine nucleoside phosphorylase Deoxyadenosine | Deoxyadenosine + Phosphate <=> 2 Deoxy D ribose 1 phosphate + Adenine | cytosol | 2.4.2.1 | ECW_m4746 | -
PUNP4: purine nucleoside phosphorylase Deoxyguanosine | Deoxyguanosine + Phosphate <=> 2 Deoxy D ribose 1 phosphate + Guanine | cytosol | 2.4.2.1, 2.4.2.4 | ECW_m4746 | -
TMDPP: thymidine phosphorylase | Phosphate + Thymidine <=> 2 Deoxy D ribose 1 phosphate + Thymine | cytosol | 2.4.2.2, 2.4.2.4 | ECW_m4744 | -
GUAD: guanine deaminase | Guanine + H2O + H+ => Ammonium + Xanthine | cytosol | 3.5.4.3 | ECW_m3136 | -
GUAPRT: guanine phosphoribosyltransferase | Guanine + 5 Phospho alpha D ribose 1 diphosphate => GMP + Diphosphate | cytosol | 2.4.2.22, 2.4.2.7, 2.4.2.8 | ECW_m0352 or ECW_m0122 | -
GK1: guanylate kinase GMPATP | ATP + GMP <=> ADP + GDP | cytosol | 2.7.4.8 | ECW_m3924 | -
NTD9: 5 nucleotidase GMP | GMP + H2O => Guanosine + Phosphate | cytosol | 3.1.3.5 | ECW_m2950 | -
GSNK: guanosine kinase | ATP + Guanosine => ADP + GMP + H+ | cytosol | 2.7.1.73 | ECW_m0549 | -
PUNP3: purine nucleoside phosphorylase Guanosine | Guanosine + Phosphate <=> Guanine + alpha D Ribose 1 phosphate | cytosol | 2.4.2.1, 2.4.2.15 | ECW_m4746 | -
PUNP1: purine nucleoside phosphorylase Adenosine | Adenosine + Phosphate <=> Adenine + alpha D Ribose 1 phosphate | cytosol | 2.4.2.1 | ECW_m4746 | -
ADPT: adenine phosphoribosyltransferase | Adenine + 5 Phospho alpha D ribose 1 diphosphate => AMP + Diphosphate | cytosol | 2.4.2.7, 2.4.2.8 | ECW_m0541 | -
PYNP2r: pyrimidine nucleoside phosphorylase uracil | Phosphate + Uridine <=> alpha D Ribose 1 phosphate + Uracil | cytosol | 2.4.2.2, 2.4.2.3 | ECW_m4133 | -
UPPRT: uracil phosphoribosyltransferase | 5 Phospho alpha D ribose 1 diphosphate + Uracil => Diphosphate + UMP | cytosol | 2.4.2.9 | ECW_m2721 | -
NTD2: 5 nucleotidase UMP | H2O + UMP => Phosphate + Uridine | cytosol | 3.1.3.5 | ECW_m4735 or ECW_m2950 | -
URIK2: uridine kinase GTPUridine | GTP + Uridine => GDP + H+ + UMP | cytosol | 2.7.1.48 | ECW_m2225 | -
UMPK: UMP kinase | ATP + UMP <=> ADP + UDP | cytosol | 2.7.4.14, 2.7.4.22, 2.7.4.4 | ECW_m1020 or ECW_m0167 | -
INSK: insosine kinase | ATP + Inosine => ADP + H+ + IMP | cytosol | 2.7.1.73 | ECW_m0549 | -
AP4AH: Ap4A hydrolase | P1 P4 Bis 5' adenosyl tetraphosphate + H2O => 2 ADP + 2 H+ | cytosol | 3.6.1.41 | ECW_m0049 | -
AP5AH: Ap5A hydrolase | P1 P5 Bis 5' adenosyl pentaphosphate + H2O => ADP + ATP + 2 H+ | cytosol | 3.6.1.61 | ECW_m0049 | -
ATPHs: ATP amine hydrolysis spontaneous | ATP + H2O + H+ => ITP + Ammonium | cytosol | 3.5.4.17, 3.5.4.18 | none (spontaneous) | -
ADK4: adentylate kinase ITP | AMP + ITP <=> ADP + IDP | cytosol | - | ECW_m0546 | -
NTP10: nucleoside triphosphatase ITP | H2O + ITP => H+ + IDP + Phosphate | cytosol | 3.6.1, 3.6.1.5 | ECW_m4756 or ECW_m4523 | -
NTPP9: Nucleoside triphosphate pyrophosphorylase itp | H2O + ITP => H+ + IMP + Diphosphate | cytosol | 3.6.1.-, 3.6.1.8, 3.6.1.9 | ECW_m3212 | -
CMPN: CMP nucleosidase | CMP + H2O => Cytosine + alpha D Ribose 5 phosphate | cytosol | 3.2.2.10 | - | -
CSND: Cytosine deaminase | Cytosine + H2O + H+ => Ammonium + Uracil | cytosol | 3.5.4.1 | ECW_m0415 | -
CYTK1: cytidylate kinase CMP | ATP + CMP <=> ADP + CDP | cytosol | 2.7.4.14, 2.7.4.25 | ECW_m1020 | -
NDPK3: nucleoside diphosphate kinase ATPCDP | ATP + CDP <=> ADP + CTP | cytosol | 2.7.4.6 | ECW_m0546 or ECW_m2743 | -
NTP5: nucleoside triphosphatase CTP | CTP + H2O => CDP + H+ + Phosphate | cytosol | 3.6.1.15, 3.6.1.5 | ECW_m4523 | -
RNDR3: ribonucleoside diphosphate reductase CDP | CDP + Reduced thioredoxin => dCDP + H2O + Oxidized thioredoxin | cytosol | 1.17.4.1 | ((ECW_m2429 and ECW_m2430) and ECW_m2811) or ((ECW_m2429 and ECW_m2430) and ECW_m4079) | -
CYTK2: cytidylate kinase dCMP | ATP + dCMP <=> ADP + dCDP | cytosol | 2.7.4.13, 2.7.4.14, 2.7.4.25 | ECW_m1020 | -
NDPK7: nucleoside diphosphate kinase ATPdCDP | ATP + dCDP <=> ADP + dCTP | cytosol | 2.7.4.6 | ECW_m2743 or ECW_m0546 | -
DCTPD: dCTP deaminase | dCTP + H2O + H+ => dUTP + Ammonium | cytosol | 3.5.4.13 | ECW_m2224 | -
DUTPDP: dUTP diphosphatase | dUTP + H2O => dUMP + H+ + Diphosphate | cytosol | 3.6.1.-, 3.6.1.23, 3.6.1.9 | ECW_m2442 or ECW_m3916 | -
NTD1: 5 nucleotidase dUMP | dUMP + H2O => Deoxyuridine + Phosphate | cytosol | 3.1.3.5, 3.1.3.89 | ECW_m2480 or ECW_m2950 or ECW_m4735 | -
DURIK1: deoxyuridine kinase ATPDeoxyuridine | ATP + Deoxyuridine => ADP + dUMP + H+ | cytosol | 2.7.1.145, 2.7.1.21 | ECW_m1330 | -
TMDS: thymidylate synthase | dUMP + 5 10 Methylenetetrahydrofolate => 7 8 Dihydrofolate + dTMP | cytosol | 2.1.1.45 | ECW_m3069 | -
DTMPK: dTMP kinase | ATP + dTMP <=> ADP + dTDP | cytosol | 2.7.4.12, 2.7.4.13, 2.7.4.9 | ECW_m1206 | -
NDPK4: nucleoside diphosphate kinase ATPdTDP | ATP + dTDP <=> ADP + dTTP | cytosol | 2.7.4.6 | ECW_m2743 or ECW_m0546 | -
NTPP7: Nucleoside triphosphate pyrophosphorylase dttp | dTTP + H2O => dTMP + H+ + Diphosphate | cytosol | 3.6.1.19, 3.6.1.9 | ECW_m2442 or ECW_m2990 | -
NTD5: 5 nucleotidase dTMP | dTMP + H2O => Phosphate + Thymidine | cytosol | 3.1.3.35, 3.1.3.5, 3.1.3.89 | ECW_m2480 or ECW_m2950 or ECW_m4735 | -
TMDK1: thymidine kinase ATPthymidine | ATP + Thymidine => ADP + dTMP + H+ | cytosol | 2.7.1.145, 2.7.1.21 | ECW_m1330 | -
URIDK2r: uridylate kinase dUMP | ATP + dUMP <=> ADP + dUDP | cytosol | 2.7.4.13, 2.7.4.4, 2.7.4.9 | ECW_m0167 | -
NDPK6: nucleoside diphosphate kinase ATPdUDP | ATP + dUDP <=> ADP + dUTP | cytosol | 2.7.4.6 | ECW_m0546 or ECW_m2743 | -
NTPP3: Nucleoside triphosphate pyrophosphorylase dctp | dCTP + H2O => dCMP + H+ + Diphosphate | cytosol | 3.6.1.12, 3.6.1.65, 3.6.1.9 | ECW_m2990 or ECW_m2442 or ECW_m1928 | -
NTD3: 5 nucleotidase dCMP | dCMP + H2O => Deoxycytidine + Phosphate | cytosol | 3.1.3.5, 3.1.3.89 | ECW_m2950 or ECW_m2480 | -
DCYTD: deoxycytidine deaminase | Deoxycytidine + H2O + H+ => Deoxyuridine + Ammonium | cytosol | 3.5.4.5 | ECW_m2344 | -
RNDR3b: ribonucleoside diphosphate reductase CDP glutaredoxin | CDP + glutaredoxin reduced => dCDP + glutaredoxin oxidized + H2O | cytosol | - | (ECW_m1821 and (ECW_m2872 and ECW_m2873)) or (ECW_m1171 and (ECW_m2872 and ECW_m2873)) or (ECW_m0957 and (ECW_m2872 and ECW_m2873)) or (ECW_m3889 and (ECW_m2872 and ECW_m2873)) | -
NTPP4: Nucleoside triphosphate pyrophosphorylase ctp | CTP + H2O => CMP + H+ + Diphosphate | cytosol | 3.6.1.65, 3.6.1.8, 3.6.1.9 | ECW_m2990 or ECW_m1928 | -
RNTR3c: ribonucleoside triphosphate reductase CTP flavodoxin | CTP + flavodoxin reduced => dCTP + flavodoxin oxidized + H2O | cytosol | - | (ECW_m3148 and ECW_m4599) or (ECW_m0737 and ECW_m4276 and ECW_m4599 and ECW_m4598) or (ECW_m0737 and ECW_m4599) or (ECW_m3148 and ECW_m4276 and ECW_m4599 and ECW_m4598) | -
GP4GH: Gp4G hydrolase | P1 P4 Bis 5' guanosyl tetraphosphate + H2O => 2 GDP + 2 H+ | cytosol | - | ECW_m0049 | -
GTPHs: GTP amine hydrolysis spontaneous | GTP + H2O + H+ => Ammonium + XTP | cytosol | - | none (spontaneous) | -
NTP12: nucleoside triphosphatase XTP | H2O + XTP => H+ + Phosphate + XDP | cytosol | 3.6.1 | ECW_m4756 | -
NTPP11: Nucleoside triphosphate pyrophosphorylase xtp | H2O + XTP => H+ + Diphosphate + Xanthosine 5' phosphate | cytosol | 3.6.1.-, 3.6.1.66 | ECW_m3212 | -
NDPK1: nucleoside diphosphate kinase ATPGDP | ATP + GDP <=> ADP + GTP | cytosol | 2.7.4.6 | ECW_m0546 or ECW_m2743 | -
NDPK2: nucleoside diphosphate kinase ATPUDP | ATP + UDP <=> ADP + UTP | cytosol | 2.7.4.6 | ECW_m0546 or ECW_m2743 | -
NTPP8: Nucleoside triphosphate pyrophosphorylase utp | H2O + UTP => H+ + Diphosphate + UMP | cytosol | 3.6.1.8, 3.6.1.9 | ECW_m2990 | -
RNTR4c: ribonucleoside triphosphate reductase UTP flavodoxin | flavodoxin reduced + UTP => dUTP + flavodoxin oxidized + H2O | cytosol | - | (ECW_m0737 and ECW_m4276 and ECW_m4599 and ECW_m4598) or (ECW_m3148 and ECW_m4599) or (ECW_m0737 and ECW_m4599) or (ECW_m3148 and ECW_m4276 and ECW_m4599 and ECW_m4598) | -
NNATr: nicotinate nucleotide adenylyltransferase | ATP + H+ + Nicotinate D ribonucleotide <=> Deamino NAD+ + Diphosphate | cytosol | 2.7.7.1, 2.7.7.18 | ECW_m0693 | -
NTD10pp: 5 nucleotidase XMP | H2O + Xanthosine 5' phosphate => Phosphate + Xanthosine | periplasm | 3.1.3.5 | ECW_m0552 or ECW_m4420 | -
NTD11pp: 5 nucleotidase IMP | H2O + IMP => Inosine + Phosphate | periplasm | 3.1.3.5, 3.1.3.99 | ECW_m4420 or ECW_m0552 | -
NTD12pp: 5 nucleotidase dIMP periplasm | dIMP + H2O => Deoxyinosine + Phosphate | periplasm | - | ECW_m0552 or ECW_m4420 | -
NTD1pp: 5 nucleotidase dUMP | dUMP + H2O => Deoxyuridine + Phosphate | periplasm | 3.1.3.5, 3.1.3.89 | ECW_m0552 or ECW_m4420 | -
NTD2pp: 5 nucleotidase UMP | H2O + UMP => Phosphate + Uridine | periplasm | 3.1.3.5 | ECW_m4420 or ECW_m0552 | -
NTD3pp: 5 nucleotidase dCMP | dCMP + H2O => Deoxycytidine + Phosphate | periplasm | 3.1.3.5, 3.1.3.89 | ECW_m0552 or ECW_m4420 | -
NTD4: 5 nucleotidase CMP | CMP + H2O => Cytidine + Phosphate | cytosol | 3.1.3.5, 3.1.3.91 | ECW_m2950 | -
CYTD: cytidine deaminase | Cytidine + H2O + H+ => Ammonium + Uridine | cytosol | 3.5.4.5 | ECW_m2344 | -
CYTDK2: cytidine kinase GTP | Cytidine + GTP => CMP + GDP + H+ | cytosol | 2.7.1.213, 2.7.1.48 | ECW_m2225 | -
NTD4pp: 5 nucleotidase CMP | CMP + H2O => Cytidine + Phosphate | periplasm | 3.1.3.5, 3.1.3.91 | ECW_m4420 or ECW_m0552 | -
NTD5pp: 5 nucleotidase dTMP | dTMP + H2O => Phosphate + Thymidine | periplasm | 3.1.3.35, 3.1.3.5, 3.1.3.89 | ECW_m0552 or ECW_m4420 | -
NTD6pp: 5 nucleotidase dAMP | dAMP + H2O => Deoxyadenosine + Phosphate | periplasm | 3.1.3.5, 3.1.3.89 | ECW_m4420 or ECW_m0552 | -
NTD7: 5 nucleotidase AMP | AMP + H2O => Adenosine + Phosphate | cytosol | 3.1.3.5 | ECW_m2950 | -
ADA: Adenosine deaminase | Adenosine + H2O + H+ => Inosine + Ammonium | cytosol | 3.5.4.4 | ECW_m1789 | -
ADNK1: adenosine kinase | Adenosine + ATP => ADP + AMP + H+ | cytosol | 2.7.1.20, 2.7.1.74 | ECW_m0546 | -
NTD7pp: 5 nucleotidase AMP | AMP + H2O => Adenosine + Phosphate | periplasm | 3.1.3.5 | ECW_m0552 or ECW_m4420 | -
NTD8pp: 5 nucleotidase dGMP | dGMP + H2O => Deoxyguanosine + Phosphate | periplasm | 3.1.3.5, 3.1.3.89 | ECW_m0552 or ECW_m4420 | -
NTD9pp: 5 nucleotidase GMP | GMP + H2O => Guanosine + Phosphate | periplasm | 3.1.3.5 | ECW_m4420 or ECW_m0552 | -
NTP1: nucleoside triphosphatase ATP | ATP + H2O => ADP + H+ + Phosphate | cytosol | 3.6.1.15, 3.6.1.3, 3.6.1.5 | ECW_m0704 or ECW_m4523 | -
NTP3: nucleoside triphosphatase GTP | GTP + H2O => GDP + H+ + Phosphate | cytosol | 3.6.1.15, 3.6.1.5, 3.6.5.1 | ECW_m4523 | -
NTP3pp: nucleoside triphosphatase GTP periplasm | GTP + H2O => GDP + H+ + Phosphate | periplasm | 3.6.1.15, 3.6.1.5, 3.6.5.1 | ECW_m1091 | -
NTPP2: Nucleoside triphosphate pyrophosphorylase gtp | GTP + H2O => GMP + H+ + Diphosphate | cytosol | 3.6.1.-, 3.6.1.8, 3.6.1.9 | ECW_m0098 or ECW_m2990 | -
NTPP6: Nucleoside triphosphate pyrophosphorylase atp | ATP + H2O => AMP + H+ + Diphosphate | cytosol | 3.6.1.8, 3.6.1.9 | ECW_m2990 | -
NTPTP2: Nucleoside triphosphate tripolyhydrolase | GTP + H2O => Guanosine + Inorganic triphosphate | cytosol | - | ECW_m0157 | -
RNDR1: ribonucleoside diphosphate reductase ADP | ADP + Reduced thioredoxin => dADP + H2O + Oxidized thioredoxin | cytosol | 1.17.4.1 | ((ECW_m2429 and ECW_m2430) and ECW_m4079) or ((ECW_m2429 and ECW_m2430) and ECW_m2811) | -
DADK: deoxyadenylate kinase | ATP + dAMP <=> ADP + dADP | cytosol | 2.7.4.11, 2.7.4.13, 2.7.4.3 | ECW_m0546 | -
NDPK8: nucleoside diphosphate kinase ATPdADP | ATP + dADP <=> ADP + dATP | cytosol | 2.7.4.6 | ECW_m2743 or ECW_m0546 | -
DATPHs: dATP amine hydrolysis spontaneous | dATP + H2O + H+ => dITP + Ammonium | cytosol | - | none (spontaneous) | -
NTP11: nucleoside triphosphatase dITP | dITP + H2O => dIDP + H+ + Phosphate | cytosol | - | ECW_m4756 | -
NTPP10: Nucleoside triphosphate pyrophosphorylase ditp | dITP + H2O => dIMP + H+ + Diphosphate | cytosol | 3.6.1.-, 3.6.1.66 | ECW_m3212 | -
NTD12: 5 nucleotidase dIMP | dIMP + H2O => Deoxyinosine + Phosphate | cytosol | - | ECW_m2480 or ECW_m2950 | -
NTPP5: Nucleoside triphosphate pyrophosphorylase datp | dATP + H2O => dAMP + H+ + Diphosphate | cytosol | 3.6.1.19, 3.6.1.9 | ECW_m2990 or ECW_m2041 | -
NTD6: 5 nucleotidase dAMP | dAMP + H2O => Deoxyadenosine + Phosphate | cytosol | 3.1.3.5, 3.1.3.89 | ECW_m2480 or ECW_m2950 | -
DADA: Deoxyadenosine deaminase | Deoxyadenosine + H2O + H+ => Deoxyinosine + Ammonium | cytosol | 3.5.4.4 | ECW_m1789 | -
RNDR1b: ribonucleoside diphosphate reductase ADP glutaredoxin | ADP + glutaredoxin reduced => dADP + glutaredoxin oxidized + H2O | cytosol | - | (ECW_m1821 and (ECW_m2872 and ECW_m2873)) or (ECW_m0957 and (ECW_m2872 and ECW_m2873)) or (ECW_m1171 and (ECW_m2872 and ECW_m2873)) or (ECW_m3889 and (ECW_m2872 and ECW_m2873)) | -
RNDR2: ribonucleoside diphosphate reductase GDP | GDP + Reduced thioredoxin => dGDP + H2O + Oxidized thioredoxin | cytosol | 1.17.4.1 | ((ECW_m2429 and ECW_m2430) and ECW_m2811) or ((ECW_m2429 and ECW_m2430) and ECW_m4079) | -
DGK1: deoxyguanylate kinase dGMPATP | ATP + dGMP <=> ADP + dGDP | cytosol | 2.7.4.12, 2.7.4.13, 2.7.4.8 | ECW_m3924 | -
NDPK5: nucleoside diphosphate kinase ATPdGDP | ATP + dGDP <=> ADP + dGTP | cytosol | 2.7.4.6 | ECW_m2743 or ECW_m0546 | -
NTPP1: Nucleoside triphosphate pyrophosphorylase dgtp | dGTP + H2O => dGMP + H+ + Diphosphate | cytosol | 3.6.1.-, 3.6.1.19, 3.6.1.9 | ECW_m2990 or ECW_m0098 | -
NTD8: 5 nucleotidase dGMP | dGMP + H2O => Deoxyguanosine + Phosphate | cytosol | 3.1.3.5, 3.1.3.89 | ECW_m2480 or ECW_m2950 | -
NTPTP1: Nucleoside triphosphate tripolyhydrolase | dGTP + H2O => Deoxyguanosine + Inorganic triphosphate | cytosol | 3.1.5.1 | ECW_m0157 | -
RNDR2b: ribonucleoside diphosphate reductase GDP glutaredoxin | GDP + glutaredoxin reduced => dGDP + glutaredoxin oxidized + H2O | cytosol | - | (ECW_m3889 and (ECW_m2872 and ECW_m2873)) or (ECW_m1171 and (ECW_m2872 and ECW_m2873)) or (ECW_m1821 and (ECW_m2872 and ECW_m2873)) or (ECW_m0957 and (ECW_m2872 and ECW_m2873)) | -
RNDR4: ribonucleoside diphosphate reductase UDP | Reduced thioredoxin + UDP => dUDP + H2O + Oxidized thioredoxin | cytosol | 1.17.4.1 | ((ECW_m2429 and ECW_m2430) and ECW_m2811) or ((ECW_m2429 and ECW_m2430) and ECW_m4079) | -
RNDR4b: ribonucleoside diphosphate reductase UDP glutaredoxin | glutaredoxin reduced + UDP => dUDP + glutaredoxin oxidized + H2O | cytosol | - | (ECW_m1171 and (ECW_m2872 and ECW_m2873)) or (ECW_m3889 and (ECW_m2872 and ECW_m2873)) or (ECW_m1821 and (ECW_m2872 and ECW_m2873)) or (ECW_m0957 and (ECW_m2872 and ECW_m2873)) | -
RNTR1c: ribonucleoside triphosphate reductase ATP flavodoxin | ATP + flavodoxin reduced => dATP + flavodoxin oxidized + H2O | cytosol | - | (ECW_m3148 and ECW_m4276 and ECW_m4599 and ECW_m4598) or (ECW_m3148 and ECW_m4599) or (ECW_m0737 and ECW_m4599) or (ECW_m0737 and ECW_m4276 and ECW_m4599 and ECW_m4598) | -
RNTR2c: ribonucleoside triphosphate reductase GTP flavodoxin | flavodoxin reduced + GTP => dGTP + flavodoxin oxidized + H2O | cytosol | - | (ECW_m0737 and ECW_m4599) or (ECW_m3148 and ECW_m4599) or (ECW_m3148 and ECW_m4276 and ECW_m4599 and ECW_m4598) or (ECW_m0737 and ECW_m4276 and ECW_m4599 and ECW_m4598) | -